Increase, Regenerative cell proliferation (forestomach epithelial cells)
Key event 781, AOP-Wiki

Level of organisation: Cellular
Organ: murine forestomach
Component: process cell proliferation (GO:0008283), object epithelial cell (CL:0000066), action increased
Upstream events: Increase, Inflammation
Downstream events: Increase, Hyperplasia (forestomach epithelial cells)

Part of:
- Epithelial cytotoxicity leading to forestomach tumors (in mouse and rat) (AOP 115, as key event)